# ICT1, lysophosphatidic acid acyltransferase ICT1 (Saccharomyces cerevisiae S288c)

Lipid-related gene in the LIPID MAPS Proteome Database (LMP007409). Gene ID 850788. UniProt Q12385.

Synonyms: -
EC Number: 2.3.1.51
Catalytic Activity: Acyl-CoA + 1-acyl-sn-glycerol 3-phosphate = CoA + 1,2-diacyl-sn-glycerol 3-phosphate.
Function: Lysophosphatidic acid acyltransferase involved in membrane remodeling leading to increased organic solvent tolerance. Involved in resistance to azoles and copper. {ECO:0000269 PubMed:10628851, ECO:0000269 PubMed:11055939, ECO:0000269 PubMed:18252723, ECO:0000269 PubMed:9717239}.
Similarity: Belongs to the peptidase S33 family. ABHD4/ABHD5 subfamily
Similarity: Belongs to the peptidase S33 family. ABHD4/ABHD5 subfamily. {ECO:0000305}.
GO function: 1-acylglycerol-3-phosphate O-acyltransferase activity (IEA); lysophosphatidic acid acyltransferase activity (IDA)
GO process: phosphatidic acid biosynthetic process (IMP); response to stress (IEA)
Domains: Alpha/Beta hydrolase fold; Alpha/beta hydrolase fold-1